CFL1: innate immunity interactions
Curated in InnateDB. Organism: Homo sapiens.

- EEB physically associates with CFL1 (physical association). anti bait coimmunoprecipitation, epithelial cell, prostate gland, PMID 24457600
- LCP1, PRKCB, CSF2RA, CSF2RB, PXN and CFL1 physically associate (physical association). anti bait coimmunoprecipitation, eosinophil, PMID 21525390